beta-L-Aldose 1-phosphate (cpd11794) in ModelSEED biochemistry

formula C6H12O9P, charge -1, mass 259.0

Synonyms: Monosaccharide 1-phosphate; alpha-D-Aldose 1-phosphate; alpha-D-aldose 1-phosphate

KEGG C00991

Formed in:
- H2O + ADP-sugar <=> AMP + beta-L-Aldose 1-phosphate (rxn06414, EC 3.6.1.21)
- H2O + UDP-sugar <=> UMP + beta-L-Aldose 1-phosphate (rxn06548, EC 3.6.1.45)
Consumed in:
- ADP + beta-L-Aldose 1-phosphate <=> Phosphate + ADP-aldose (rxn06322, EC 2.7.7.36)
- NDP + beta-L-Aldose 1-phosphate <=> Phosphate + H+ + NDP-aldose (rxn06323, EC 2.7.7.37)
- NTP + beta-L-Aldose 1-phosphate <=> PPi + H+ + NDP-hexose (rxn11979, EC 2.7.7.28)
- UTP + beta-L-Aldose 1-phosphate <=> PPi + UDP-sugar (rxn14361, EC 2.7.7.64)